Recon3D: Vitamin E metabolism
Organism: Homo sapiens
5 reactions.

1. RE2705 (RE2705C)
   Gama-tocopheroxyl radical + Nitrite <-> 5-nitro-gama-tocopherol  (cytosol)

2. HMR 6456 (HMR_6456)
   Gama-tocopheroxyl radical + H+ <-> Gamma-Tocopherol  (cytosol)

3. RE2948 (RE2948C)
   Peroxynitrite + Gamma-Tocopherol + H+ -> 5-nitro-gama-tocopherol + H2O  (cytosol)

4. HMR 6500 (HMR_6500)
   Alpha-tocopheryl hydroquinone [cytosol] + Ubiquinone-10 [mitochondria] <-> Alpha-tocopheryl quinone [cytosol] + Ubiquinol-10 [mitochondria]

5. RE2327 (RE2327C)
   Alpha-tocopheryl hydroquinone + Ubiquinone-10 <-> Alpha-tocopheryl quinone + Ubiquinol-10  (cytosol)